slc5a5 (ZFIN:ZDB-GENE-060503-585)
Organism: Danio rerio
Type: Gene Ontology causal activity model

Annotated activities:
- slc5a5 has sodium:iodide symporter activity [direct assay: PMID 32084174]